7alpha,12alpha-Dihydroxy-5alpha-cholestan-3-one (cpd03240) in ModelSEED biochemistry

formula C27H46O3, charge 0, mass 418.0; SMILES CC(C)CCC[C@@H](C)[C@H]1CC[C@H]2[C@@H]3[C@H](O)C[C@H]4CC(=O)CC[C@]4(C)[C@H]3C[C@H](O)[C@]12C; InChIKey HHVQPBXBALLUDF-FJRVRIDVSA-N

KEGG C05458

Formed in:
- 7alpha,12alpha-Dihydroxycholest-4-en-3-one + AH2 <=> 7alpha,12alpha-Dihydroxy-5alpha-cholestan-3-one + A (rxn06795, EC 1.3.99.5)
- AH2 + 4-Cholesten-7alpha,12alpha-diol-3-one <=> 7alpha,12alpha-Dihydroxy-5alpha-cholestan-3-one + A (rxn13992)